Curated chemical-gene interactions, Comparative Toxicogenomics Database
Organism: Alligator mississippiensis

The compound binds to protein:
- ESR1 (PMID 12505301)

Interactions in context:
- the compound inhibits the reaction [Estradiol binds to ESR1 protein] (PMID 12505301)

Compound: Heptachlor Epoxide (MeSH D006534)
